Data on one enzyme class from the literature (BRENDA) (part 5 of 6)
Natural substrates and products in Photobacterium sp.: CMP-N-acetylneuraminate + beta-D-galactosyl-(1->4)-N-acetyl-beta-D-glucosamine -> CMP + alpha-N-acetylneuraminyl-(2->6)-beta-D-galactosyl-(1->4)-N-acetyl-beta-D-glucosamine [Kang 2015]
Substrates and products in Photobacterium sp.: CMP-9''-benzamido-Neu5Ac + lactose -> ? [Kajihara 2007]; CMP-9''-phenylacetamido-Neu5Ac + lactose -> ? [Kajihara 2007]; CMP-9''-phenylhexanamido-Neu5Ac + lactose -> ? [Kajihara 2007]; CMP-9''-phenylpropionamido-Neu5Ac + lactose -> ? [Kajihara 2007]; cytidine-5'-monophospho-sialic acid + lactose -> ? [Kajihara 2007]; CMP-N-acetylneuraminate + lactose -> CMP + 6'-sialyllactose (Asp232 might act as a catalytic base for deprotonation of the acceptor substrate, and His405 might act as a catalytic acid for protonation of the donor substrate) [Kakuta 2008]; CMP-N-acetylneuraminate + Gal-beta-1,3-GlcNAc-beta-OMe -> ? (77% of the activity with lactose) [Tsukamoto 2008]; CMP-N-acetylneuraminate + lactose -> CMP + 6'-sialyllactose [Tsukamoto 2008]; CMP-N-acetylneuraminate + methyl-alpha-D-galactopyranoside -> ? (2% of the activity with lactose) [Tsukamoto 2008]; CMP-N-acetylneuraminate + methyl-beta-D-galactopyranoside -> ? (59% of the activity with lactose) [Tsukamoto 2008]; CMP-N-acetylneuraminate + N-acetyl-D-galactosamine -> ? (12% of the activity with lactose) [Tsukamoto 2008]; CMP-N-acetylneuraminate + N-acetyllactosamine -> ? (99% of the activity with lactose) [Tsukamoto 2008]; no sialidase activity is detected for the alpha2,6-sialyltransferase [Tsukamoto 2008]; CMP-N-acetylneuraminate + AA-labeled 6'-sialyllactose -> ? [Kang 2015]; CMP-N-acetylneuraminate + AA-labeled G2 glycan -> ? [Kang 2015]; CMP-N-acetylneuraminate + asialofetuin -> ? [Kang 2015]
Activators (+) in Photobacterium sp.: CMP [Kang 2015]; CMP-N-acetylneuraminate [Kang 2015]
Inhibitors (-) in Photobacterium sp.: Alkaline phosphatase [Kang 2015]; cytidine [Kang 2015]
KM in Photobacterium sp.: 0.11 mM for CMP-9''-benzamido-Neu5Ac (pH 5.0, 37°C) [Kajihara 2007]; 0.11 mM for CMP-9''-phenylpropionamido-Neu5Ac (pH 5.0, 37°C) [Kajihara 2007]; 0.14 mM for cytidine-5'-monophospho-sialic acid (pH 5.0, 37°C) [Kajihara 2007]; 0.34 mM for CMP-9''-phenylacetamido-Neu5Ac (pH 5.0, 37°C) [Kajihara 2007]; 0.53 mM for CMP-9''-phenylhexanamido-Neu5Ac (pH 5.0, 37°C) [Kajihara 2007]; 1.8 mM for lactose (pH 5.0, 37°C, cosubstrate: CMP-9''-benzamido-Neu5Ac) [Kajihara 2007]; 2.5 mM for lactose (pH 5.0, 37°C, cosubstrate: CMP-9''-phenylacetamido-Neu5Ac) [Kajihara 2007]; 2.5 mM for lactose (pH 5.0, 37°C, cosubstrate: CMP-phenylhexanamido-Neu5Ac) [Kajihara 2007]; 2.6 mM for lactose (pH 5.0, 37°C, cosubstrate: CMP-phenylpropionamido-Neu5Ac) [Kajihara 2007]; 3.6 mM for lactose (pH 5.0, 37°C, cosubstrate: cytidine-5'-monophospho-sialic acid) [Kajihara 2007]; 31 mM for lactose [Tsukamoto 2008]; 99 mM for methyl-beta-D-galactopyranoside [Tsukamoto 2008]; 0.0047 mM for AA-labeled G2 glycan (at pH 8.0 and 30°C) [Kang 2015]
Specific activity in Photobacterium sp.: 113 µmol/min/mg [Tsukamoto 2008]
Subunits in Photobacterium sp.: x * 55000, SDS-PAGE [Okino 2007]; x * 56732, MALDI-TOF [Tsukamoto 2008]
Molecular weight in Photobacterium sp.: 55000 Da (x * 55000, SDS-PAGE) [Okino 2007]; 59000 Da (gel filtration) [Okino 2007]; 56732 Da (x * 56732, MALDI-TOF) [Tsukamoto 2008]
pH optimum in Photobacterium sp.: 5-5.5 [Tsukamoto 2008]
Temperature optimum in Photobacterium sp.: 25-30 °C [Tsukamoto 2008]
Crystal structure in Photobacterium sp.: hanging-drop vapour-diffusion method at 20°C. The crystal belongs to space group P3(1)2(1) or P3(2)2(1), with unit-cell parameters a = b = 90.29, c = 204.33 A. X-ray diffraction data are collected to 2.5 A resolution [Okino 2007]; single crystals are grown by the hanging-drop vapor diffusion method at 20°C. Crystal structure of DELTA16psp26ST, the N-terminal truncated form of alpha2,6-sialyltransferase from Photobacterium sp. JT-ISH-224, complexed with a donor productCMPand an acceptor substrate lactose [Kakuta 2008]
Cloning in Photobacterium sp.: the putative mature form of JT-ISH-224 alpha2,6-sialyltransferase is overproduced in Escherichia coli [Okino 2007]; expression in Escherichia coli [Tsukamoto 2008]; expressed in Escherichia coli BL21 cells [Kang 2015]
Purification in Photobacterium sp.: Ni-NTA column chromatography [Kang 2015]
Application in Photobacterium sp.: synthesis (the Photobacterium sialyltransferase can be used in the synthesis of sialoside analogues having a large substituent at the 9-position of Neu5Ac) [Kajihara 2007]
Natural substrates and products in Bombyx mori: CMP-N-acetylneuraminate + beta-D-galactosyl-(1->4)-N-acetyl-beta-D-glucosamine -> CMP + alpha-N-acetylneuraminyl-(2->6)-beta-D-galactosyl-(1->4)-N-acetyl-beta-D-glucosamine [Kajiura 2015]
Substrates and products in Bombyx mori: CMP-N-acetylneuraminate + (Galbeta(1,4))2(GlcNAcbeta(1,2))2(Man)3(GlcNAc)2-Asn-Fmoc -> ? (34.9 activity compared to Galbeta(1,4)-GlcNAcbeta-4-nitrophenyl) [Kajiura 2015]; CMP-N-acetylneuraminate + (GalNAcbeta(1,4))2(GlcNAcbeta(1,2))2(Man)3(GlcNAc)2-Asn-Fmoc -> ? (140 activity compared to Galbeta(1,4)-GlcNAcbeta-4-nitrophenyl) [Kajiura 2015]; CMP-N-acetylneuraminate + 4-nitrophenyl beta-D-galactopyranosyl-(1->3)-N-acetyl-beta-D-glucosaminide -> CMP + 4-nitrophenyl N-acetyl-alpha-neuraminyl-(2->6)-beta-D-galactopyranosyl-(1->3)-N-acetyl-beta-D-glucosaminide (2.5% activity compared to Galbeta(1,4)-GlcNAcbeta-4-nitrophenyl) [Kajiura 2015]; CMP-N-acetylneuraminate + 4-nitrophenyl beta-D-galactosaminyl-(1->4)-N-acetyl-beta-D-glucosaminide -> CMP + 4-nitrophenyl N-acetyl-alpha-neuraminyl-(2->6)-beta-D-galactosaminyl-(1->4)-N-acetyl-beta-D-glucosaminide (100% activity) [Kajiura 2015]; CMP-N-acetylneuraminate + 4-nitrophenyl N-acetyl-beta-D-galactosaminyl-(1->4)-N-acetyl-beta-D-glucosaminide -> CMP + 4-nitrophenyl N-acetyl-alpha-neuraminyl-(2->6)-N-acetyl-beta-D-galactosaminyl-(1->4)-N-acetyl-beta-D-glucosaminide (best acceptor with 371.5% activity compared to Galbeta(1,4)-GlcNAcbeta-4-nitrophenyl) [Kajiura 2015]; CMP-N-acetylneuraminate + asialofetuin -> ? [Kajiura 2015]; CMP-N-acetylneuraminate + Galbeta-4-nitrophenyl -> ? (26.4% activity compared to Galbeta(1,4)-GlcNAcbeta-4-nitrophenyl) [Kajiura 2015]; CMP-N-acetylneuraminate + GalNAcbeta-4-nitrophenyl -> ? (120.4% activity compared to Galbeta(1,4)-GlcNAcbeta-4-nitrophenyl) [Kajiura 2015]; no activity towards Glcalpha-4-nitrophenyl, Galalpha-4-nitrophenyl, GalNAcalpha-4-nitrophenyl, Galbeta(1,3)-GalNAcbeta-4-nitrophenyl and GalNAcbeta(1,3)-GlcNAcbeta-4-nitrophenyl [Kajiura 2015]
Metals and ions in Bombyx mori: the enzyme does not require ions for activity [Kajiura 2015]
Activators (+) in Bombyx mori: EDTA (138% activity at 10 mM) [Kajiura 2015]
Inhibitors (-) in Bombyx mori: CTP (complete inhibition at 10 mM) [Kajiura 2015]
KM in Bombyx mori: 0.24 mM for CMP-N-acetylneuraminate (wild type enzyme, at pH 6.0 and 37°C) [Kajiura 2015]; 1.18 mM for CMP-N-acetylneuraminate (mutant enzyme N284Q, at pH 6.0 and 37°C) [Kajiura 2015]; 2.02 mM for CMP-N-acetylneuraminate (mutant enzyme N284A, at pH 6.0 and 37°C) [Kajiura 2015]; 35.7 mM for Galbeta(1,4)-GlcNAcbeta-4-nitrophenyl (mutant enzyme N284Q, at pH 6.0 and 37°C) [Kajiura 2015]; 40.2 mM for Galbeta(1,4)-GlcNAcbeta-4-nitrophenyl (wild type enzyme, at pH 6.0 and 37°C) [Kajiura 2015]; 52.8 mM for Galbeta(1,4)-GlcNAcbeta-4-nitrophenyl (mutant enzyme N284A, at pH 6.0 and 37°C) [Kajiura 2015]
Localisation in Bombyx mori: Golgi apparatus [Kajiura 2015]
Source tissue in Bombyx mori: fat body [Kajiura 2015]; larva [Kajiura 2015]; malpighian tubule [Kajiura 2015]; midgut [Kajiura 2015]; silk gland [Kajiura 2015]; testis [Kajiura 2015]
Variants in Bombyx mori: N284A (the mutant shows reduced activity compared to the wild type enzyme) [Kajiura 2015]; N284Q (the mutant shows reduced activity compared to the wild type enzyme) [Kajiura 2015]
Subunits in Bombyx mori: x * 42000, SDS-PAGE [Kajiura 2015]; x * 53100, calculated from amino acid sequence [Kajiura 2015]
Molecular weight in Bombyx mori: 42000 Da (x * 42000, SDS-PAGE) [Kajiura 2015]; 53100 Da (x * 53100, calculated from amino acid sequence) [Kajiura 2015]
pH optimum in Bombyx mori: 8 [Kajiura 2015]
pH range in Bombyx mori: 6-9 [Kajiura 2015]
Temperature optimum in Bombyx mori: 30 °C [Kajiura 2015]
Temperature range in Bombyx mori: 25-35 °C [Kajiura 2015]
Thermal stability in Bombyx mori: 30 °C (the enzyme is stable below 30°C for 1 h but shows significantly decreased activities at higher temperatures) [Kajiura 2015]
Cloning in Bombyx mori: expressed in Sf9 insect cells [Kajiura 2015]
Purification in Bombyx mori: Co2+ affinity column chromatography, and gel filtration [Kajiura 2015]
Natural substrates and products in Photobacterium leiognathi: CMP-N-acetylneuraminate + beta-D-galactosyl-(1->4)-N-acetyl-beta-D-glucosamine -> CMP + alpha-N-acetylneuraminyl-(2->6)-beta-D-galactosyl-(1->4)-N-acetyl-beta-D-glucosamine [Kang 2015]
Substrates and products in Photobacterium leiognathi: CMP-N-acetylneuraminate + lactose -> CMP + 6'-sialyllactose [Yamamoto 2007]; CMP-Neu5Ac + lactose -> CMP + Neu5Acalpha(2-6)Lac (alpha2,6-sialyltransferase activity) [Mine 2010]; CMP-Neu5Ac + methyl-beta-D-galactopyranoside -> CMP + Neu5Acalpha(2-6)Gal-alpha-methyl (alpha2,6-sialyltransferase activity) [Mine 2010]; CMP-Neu5Ac + N-acetyllactosamine -> CMP + Neu5Acalpha(2-6)LacNAc (alpha2,6-sialyltransferase activity) [Mine 2010]; neuraminidase activity is specific for the Neu5Acalpha2,6Gal linkage [Mine 2010]; CMP-N-acetylneuraminate + AA-labeled 6'-sialyllactose -> ? [Kang 2015]; CMP-N-acetylneuraminate + AA-labeled G2 glycan -> ? [Kang 2015]; CMP-N-acetylneuraminate + asialofetuin -> ? [Kang 2015]
Metals and ions in Photobacterium leiognathi: NaCl (alpha2,6-sialyltransferase activity is increased approximately 40% in the presence of 300-800 mM) [Mine 2010]
Activators (+) in Photobacterium leiognathi: CMP [Kang 2015]; CMP-N-acetylneuraminate [Kang 2015]
Inhibitors (-) in Photobacterium leiognathi: Alkaline phosphatase [Kang 2015]; cytidine [Kang 2015]
KM in Photobacterium leiognathi: 0.3 mM for CMP-Neu5Ac (alpha2,6-sialyltransferase activity of the truncated recombinant enzyme) [Mine 2010]; 15.4 mM for N-acetyllactosamine (alpha2,6-sialyltransferase activity of the truncated recombinant enzyme) [Mine 2010]; 17.2 mM for lactose (alpha2,6-sialyltransferase activity of the truncated recombinant enzyme) [Mine 2010]; 0.0278 mM for AA-labeled G2 glycan (at pH 8.0 and 30°C) [Kang 2015]
Specific activity in Photobacterium leiognathi: 0.103 µmol/min/mg (neuraminidase activity of the truncated recombinant enzyme) [Mine 2010]; 5.5 µmol/min/mg (crude extract, alpha2,6-sialyltransferase activity of the truncated recombinant enzyme) [Mine 2010]; 82.9 µmol/min/mg (alpha2,6-sialyltransferase activity of the 15.2fold purified truncated recombinant enzyme) [Mine 2010]
Function in Photobacterium leiognathi: physiological function (shows both alpha2,6-sialyltransferase and alpha2,6-linkage-specific neuraminidase activity. Sialyltransferase activity of pLST-DELTAN is much higher than that of pLST-FL, and reaches 1477 U/l culture broth) [Mine 2010]
pH optimum in Photobacterium leiognathi: 8 [Yamamoto 2007]; 5-6 (pH 5: alpha2,6-sialyltransferase activity of the truncated recombinant enzyme, pH 6: neuraminidase activity of the truncated recombinant enzyme) [Mine 2010]
Temperature optimum in Photobacterium leiognathi: 35 °C (alpha2,6-sialyltransferase activity and neuraminidase activity of the truncated recombinant enzyme) [Mine 2010]
Cloning in Photobacterium leiognathi: expressed in Escherichia coli [Yamamoto 2007]; expression cassettes of the full-length form in pLST-FL and of the truncated form (N-terminal Lys2 to Ala15 deletion) in pLST-DELTAN expressed in Escherichia coli [Mine 2010]; expressed in Escherichia coli BL21 cells [Kang 2015]
Purification in Photobacterium leiognathi: N-terminal truncated form, by gel filtration, 15.2fold, with a yield of 53.2% [Mine 2010]; Ni-NTA column chromatography [Kang 2015]
Application in Photobacterium leiognathi: synthesis (because this enzyme is most active at basic pH, sialyltransferase obtained from Photobacterium leiognathi JT-SHIZ-145 is a promising tool for the efficient production of sialosides and the modification of glycoconjugates) [Yamamoto 2007]; synthesis (the enzyme may be a powerful tool for the synthesis of sialosides and the modification of sialyl-glycoconjugates) [Mine 2010]
Natural substrates and products in Capra hircus: CMP-N-acetylneuraminate + beta-D-galactosyl-1,4-N-acetyl-beta-D-glucosaminyl-R -> CMP + alpha-N-acetylneuraminyl-2,6-beta-D-galactosyl-1,4-N-acetyl-beta-D-glucosaminyl-R (final step in synthesis of serum-type glycoproteins) [Bartholomew 1973]
Substrates and products in Capra hircus: CMP-N-acetylneuraminate + asialo-ceruloplasmin -> CMP + ceruloplasmin [Bartholomew 1973]; CMP-N-acetylneuraminate + asialo-fetuin -> CMP + fetuin [Bartholomew 1973]; CMP-N-acetylneuraminate + asialo-orosomucoid -> CMP + orosomucoid (best substrate) [Bartholomew 1973]; CMP-N-acetylneuraminate + asialo-orosomucoid -> CMP + orosomucoid (i.e. asialo-alpha1 acid glycoprotein) [Bartholomew 1973]; CMP-N-acetylneuraminate + asialo-proteose peptone -> CMP + proteose peptone [Bartholomew 1973]; CMP-N-acetylneuraminate + asialo-prothrombin -> CMP + prothrombin [Bartholomew 1973]; CMP-N-acetylneuraminate + asialo-thyroglobulin -> CMP + thyroglobulin (low activity) [Bartholomew 1973]; CMP-N-acetylneuraminate + asialo-transferrin -> CMP + transferrin [Bartholomew 1973]; CMP-N-acetylneuraminate + beta-D-galactosyl-1,4-N-acetyl-beta-D-glucosamine -> CMP + alpha-N-acetylneuraminyl-2,6-beta-D-galactosyl-1,4-N-acetyl-beta-D-glucosamine (i.e. N-acetyllactosamine) [Bartholomew 1973]; CMP-N-acetylneuraminate + beta-D-galactosyl-1,4-N-acetyl-beta-D-glucosamine -> CMP + alpha-N-acetylneuraminyl-2,6-beta-D-galactosyl-1,4-N-acetyl-beta-D-glucosamine (most active disaccharide substrate) [Bartholomew 1973]; CMP-N-acetylneuraminate + beta-D-galactosyl-1,4-N-acetyl-beta-D-glucosaminyl-R -> CMP + alpha-N-acetylneuraminyl-2,6-beta-D-galactosyl-1,4-N-acetyl-beta-D-glucosaminyl-R (acceptor substrate specificity) [Bartholomew 1973]; CMP-N-acetylneuraminate + beta-D-galactosyl-1,4-N-acetyl-beta-D-glucosaminyl-R -> CMP + alpha-N-acetylneuraminyl-2,6-beta-D-galactosyl-1,4-N-acetyl-beta-D-glucosaminyl-R (sialic acid is linked to C-6 of the galactose residue) [Bartholomew 1973]; CMP-N-acetylneuraminate + beta-D-galactosyl-1,4-N-acetyl-beta-D-glucosaminyl-R -> CMP + alpha-N-acetylneuraminyl-2,6-beta-D-galactosyl-1,4-N-acetyl-beta-D-glucosaminyl-R (high molecular weight substrates are more efficient acceptors than low molecular weight substrates) [Bartholomew 1973]; CMP-N-acetylneuraminate + fetuin -> ? (no activity) [Bartholomew 1973]; CMP-N-acetylneuraminate + lactose -> CMP + 6'-sialyllactose [Bartholomew 1973]; CMP-N-acetylneuraminate + submaxillary asialo-mucin -> CMP + submaxillary mucin [Bartholomew 1973]
Metals and ions in Capra hircus: MgCl2 (no stimulation) [Bartholomew 1973]; no metal ion requirement [Bartholomew 1973]
Inhibitors (-) in Capra hircus: not affected by versenate [Bartholomew 1973]
KM in Capra hircus: 0.08 mM for CMP-N-acetylneuraminate (with lactose) [Bartholomew 1973]; 0.3 mM for CMP-N-acetylneuraminate (with N-acetyllactosamine) [Bartholomew 1973]
Specific activity in Capra hircus: 0.0035 µmol/min/mg (partially purified enzyme) [Bartholomew 1973]
Localisation in Capra hircus: cytosol [Bartholomew 1973]
Source tissue in Capra hircus: colostrum [Bartholomew 1973]
pH optimum in Capra hircus: 6.4-7.2 (broad, optimal buffer concentration: 0.05-0.15 M, decreasing activity above 0.15 M) [Bartholomew 1973]
pH range in Capra hircus: 5.4-8 (about half-maximal activity at pH 5.4 and 8, goat) [Bartholomew 1973]
Temperature optimum in Capra hircus: 37 °C (assay at) [Bartholomew 1973]
Storage in Capra hircus: 0-4°C, partially purified enzyme preparation, 2-4 weeks [Bartholomew 1973]
Purification in Capra hircus: partial [Bartholomew 1973]
Substrates and products in Cavia porcellus: CMP-N-acetylneuraminate + asialo-fetuin -> CMP + fetuin [Bosmann 1973]; CMP-N-acetylneuraminate + asialo-orosomucoid -> CMP + orosomucoid (i.e. asialo-alpha1 acid glycoprotein) [Bosmann 1973]; CMP-N-acetylneuraminate + asialo-prothrombin -> CMP + prothrombin [Bosmann 1973]; CMP-N-acetylneuraminate + asialo-Tamm-Horsfall glycoprotein -> CMP + Tamm-Horsfall glycoprotein [Bosmann 1973]; CMP-N-acetylneuraminate + beta-D-galactosyl-1,4-N-acetyl-beta-D-glucosaminyl-R -> CMP + alpha-N-acetylneuraminyl-2,6-beta-D-galactosyl-1,4-N-acetyl-beta-D-glucosaminyl-R (sialic acid is linked to C-6 of the galactose residue) [Bosmann 1973]; no activity with submaxillary asialo-mucin [Bosmann 1973]
Metals and ions in Cavia porcellus: no metal ion requirement [Bosmann 1973]
Inhibitors (-) in Cavia porcellus: Ba2+ [Bosmann 1973]; Cu2+ [Bosmann 1973]; Hg2+ [Bosmann 1973]; Pb2+ [Bosmann 1973]
KM in Cavia porcellus: kinetic data [Bosmann 1973]; 0.003 mM for CMP-N-acetylneuraminate [Bosmann 1973]; 0.035 mM for asialo-fetuin [Bosmann 1973]
Localisation in Cavia porcellus: membrane [Bosmann 1973]; synaptosome [Bosmann 1973]
Source tissue in Cavia porcellus: cerebral cortex [Bosmann 1973]
pH optimum in Cavia porcellus: 6.3 [Bosmann 1973]
Purification in Cavia porcellus: partial [Bosmann 1973]
Substrates and products in Drosophila sp. (in: flies): CMP-N-acetylneuraminate + beta-D-galactosyl-1,3-N-acetyl-beta-D-glucosamine -> CMP + alpha-N-acetylneuraminyl-2,6-beta-D-galactosyl-1,3-N-acetyl-beta-D-glucosamine (36% of the activity with beta-D-galactosyl-1,4-N-acetyl-beta-D-glucosamine) [Koles 2004]; CMP-N-acetylneuraminate + beta-D-galactosyl-1,4-N-acetyl-beta-D-glucosamine -> CMP + alpha-N-acetylneuraminyl-2,6-beta-D-galactosyl-1,4-N-acetyl-beta-D-glucosamine [Koles 2004]; CMP-N-acetylneuraminate + beta-D-galactosyl-1,4-N-acetyl-beta-D-glucosamine-R -> CMP + alpha-N-acetylneuraminyl-2,6-beta-D-galactosyl-1,4-N-acetyl-beta-D-glucosamine-R (exhibits highest activity toward GalNAcbeta1,4GlcNAc carbohydrate structures at the non-reducing termini of oligosaccharides and glycoprotein glycans. Oligosaccharides are preferred over glycoproteins as acceptors, and no activity toward glycolipid acceptors is detected. Recombinant Drosophila SiaT expressed in cultured insect cells possesses in vivo and in vitro autosialylation activity toward beta-linked GalNAc termini of its own N-linked glycans) [Koles 2004]; CMP-N-acetylneuraminate + Galbeta(1-3)-GlcNAcbeta(1-3)Galbeta(1-4)Glc -> CMP + NeuNAcalpha(2-6)-Galbeta(1-3)GlcNAcbeta(1-3)Galbeta(1-4)Glc (30% of the activity with beta-D-galactosyl-1,4-N-acetyl-beta-D-glucosamine) [Koles 2004]; CMP-N-acetylneuraminate + Galbeta(1-4)GlcNAcbeta(1-3)Galbeta(1-4)Glc -> CMP + alpha-N-acetylneuraminyl-(2-6)Galbeta(1-4)GlcNAcbeta(1-3)Galbeta(1-4)Glc (79% of the activity with beta-D-galactosyl-1,4-N-acetyl-beta-D-glucosamine) [Koles 2004]; CMP-N-acetylneuraminate + GalNAcbeta1,4-GlcNAc-R -> CMP + alpha-N-acetylneuraminyl-2,6-GalNAcbeta1,4-GlcNAc-R (product: 190% of the activity with beta-D-galactosyl-1,4-N-acetyl-beta-D-glucosamine) [Koles 2004]
Inhibitors (-) in Drosophila sp. (in: flies): Co2+ [Koles 2004]; Cu2+ [Koles 2004]; Ni2+ [Koles 2004]
KM in Drosophila sp. (in: flies): 1.4 mM for Galbeta(1-4)GlcNAc (non-reducing terminus of asialofetuin glycans) [Koles 2004]
Localisation in Drosophila sp. (in: flies): Golgi apparatus [Koles 2004]
Source tissue in Drosophila sp. (in: flies): central nervous system (expressed during embryonic development in a tissue- and stage-specific fashion, with elevated expression in a subset of cells within the central nervous system) [Koles 2004]
Post-translational modification in Drosophila sp. (in: flies): sialoprotein (recombinant Drosophila SiaT expressed in cultured insect cells possesses in vivo and in vitro autosialylation activity toward beta-linked GalNAc termini of its own N-linked glycans) [Koles 2004]
pH optimum in Drosophila sp. (in: flies): 6-6.5 [Koles 2004]
pH range in Drosophila sp. (in: flies): 5-7.5 (about 40% of maximal activity at pH 5.0 and at pH 7.5) [Koles 2004]
Temperature range in Drosophila sp. (in: flies): 25-37 °C (activity at 25°C is about 75% of the activity at 100°C) [Koles 2004]
Cloning in Drosophila sp. (in: flies): a full-length Drosophila SiaT protein with a C-terminal HA tag is transiently expressed in Drosophila S2 cells. A fraction of SiaT-HA protein expressed in S2 cell culture is secreted into the cell medium in soluble form [Koles 2004]
Substrates and products in Helicobacter cetorum: CMP-N-acetyl-beta-neuraminate + asialo-alpha-1-antitrypsin -> CMP + ? [Janesch 2019]; CMP-N-acetyl-beta-neuraminate + asialofetuin -> CMP + ? [Janesch 2019]; CMP-N-acetyl-beta-neuraminate + human butyrylcholinesterase -> CMP + ? [Janesch 2019]; CMP-N-acetyl-beta-neuraminate + N-acetyl-D-lactosamine -> ? [Janesch 2019]
KM in Helicobacter cetorum: 0.00086 mM for CMP-N-acetyl-beta-neuraminate (at pH 7.4 and 37°C) [Janesch 2019]
Subunits in Helicobacter cetorum: homodimer (2 * 36700, calculated from amino acid sequence) [Janesch 2019]
Molecular weight in Helicobacter cetorum: 78800 Da (fused to maltose-binding protein, gel filtration) [Janesch 2019]
Cloning in Helicobacter cetorum: expressed in Escherichia coli DH10B cells [Janesch 2019]
Purification in Helicobacter cetorum: HisTrap column chromatography [Janesch 2019]
Substrates and products in Cricetulus griseus: CMP-N-acetylneuraminate + beta-D-galactosyl-1,4-N-acetyl-beta-D-glucosamine -> CMP + alpha-N-acetylneuraminyl-2,6-beta-D-galactosyl-1,4-N-acetyl-beta-D-glucosamine [Onitsuka 2012]
Localisation in Cricetulus griseus: Golgi apparatus [Onitsuka 2012]; membrane [Onitsuka 2012]
Source tissue in Cricetulus griseus: CHO cell [Onitsuka 2012]
Subunits in Cricetulus griseus: x * 45000, SDS-PAGE [Onitsuka 2012]
Molecular weight in Cricetulus griseus: 45000 Da (x * 45000, SDS-PAGE) [Onitsuka 2012]
Cloning in Cricetulus griseus: expressed in Escherichia coli Rosetta (DE3)pLysS cells [Onitsuka 2012]
Purification in Cricetulus griseus: Ni-Sepharose column chromatography [Onitsuka 2012]
Substrates and products in Helicobacter acinonychis: CMP-N-acetylneuraminate + beta-D-galactosyl-1,4-N-acetyl-beta-D-glucosamine -> CMP + alpha-N-acetylneuraminyl-2,6-beta-D-galactosyl-1,4-N-acetyl-beta-D-glucosamine (highest activity) [Schur 2012]; no activity with Gal-beta1,3-GlcNAc, T-antigen Gal-beta1,3-GalNAc-alpha, and NeuAc-alpha2,3-Gal-beta1,4-Glc [Schur 2012]
Metals and ions in Helicobacter acinonychis: Mg2+ (about 120% activity in the presence of 10 mM Mg2+) [Schur 2012]
Inhibitors (-) in Helicobacter acinonychis: Mn2+ (about 75% activity in the presence of 10 mM Mn2+) [Schur 2012]; not inhibited by EDTA [Schur 2012]
pH optimum in Helicobacter acinonychis: 6 [Schur 2012]
Cloning in Helicobacter acinonychis: expressed in Escherichia coli strain AD202 [Schur 2012]
Purification in Helicobacter acinonychis: amylose column chromatography [Schur 2012]
Substrates and products in Rattus norvegicus Sprague-Dawley: CMP-N-acetylneuraminate + asialo-fetuin -> CMP + fetuin [Hickman 1970]; CMP-N-acetylneuraminate + asialo-orosomucoid -> CMP + orosomucoid (i.e. asialo-alpha1 acid glycoprotein) [Hickman 1970, Nagpurkar 1996]; CMP-N-acetylneuraminate + beta-D-galactosyl-1,4-N-acetyl-beta-D-glucosaminyl-R -> CMP + alpha-N-acetylneuraminyl-2,6-beta-D-galactosyl-1,4-N-acetyl-beta-D-glucosaminyl-R (R: glycoprotein or glycopeptide) [Hickman 1970]; thyroglobin is no substrate [Hickman 1970]; no activity with submaxillary asialo-mucin [Hickman 1970]; CMP-N-acetylneuraminate + beta-D-galactosyl-1,4-N-acetyl-beta-D-glucosamine -> CMP + alpha-N-acetylneuraminyl-2,6-beta-D-galactosyl-1,4-N-acetyl-beta-D-glucosamine [Nagpurkar 1996]; CMP-N-acetylneuraminate + beta-D-galactosyl-1,4-N-acetyl-beta-D-glucosaminyl-R -> CMP + alpha-N-acetylneuraminyl-2,6-beta-D-galactosyl-1,4-N-acetyl-beta-D-glucosaminyl-R (acceptor substrate specificity) [Nagpurkar 1996]; CMP-N-acetylneuraminate + beta-D-galactosyl-1,4-N-acetyl-beta-D-glucosaminyl-R -> CMP + alpha-N-acetylneuraminyl-2,6-beta-D-galactosyl-1,4-N-acetyl-beta-D-glucosaminyl-R (sialic acid is linked to C-6 of the galactose residue) [Nagpurkar 1996]; CMP-N-acetylneuraminate + beta-D-galactosyl-1,4-N-acetyl-beta-D-glucosaminyl-R -> CMP + alpha-N-acetylneuraminyl-2,6-beta-D-galactosyl-1,4-N-acetyl-beta-D-glucosaminyl-R (synthetic disaccharides) [Nagpurkar 1996]
Substrates and products in Photobacterium sp. JT-ISH-224: CMP-N-acetyl-beta-neuraminate + asialo-alpha-1-antitrypsin -> CMP + ? [Janesch 2019]; CMP-N-acetyl-beta-neuraminate + asialofetuin -> CMP + ? [Janesch 2019]; CMP-N-acetyl-beta-neuraminate + human butyrylcholinesterase -> CMP + ? [Janesch 2019]; CMP-N-acetyl-beta-neuraminate + N-acetyl-D-lactosamine -> ? [Janesch 2019]
KM in Photobacterium sp. JT-ISH-224: 0.0852 mM for CMP-N-acetyl-beta-neuraminate (at pH 7.4 and 37°C) [Janesch 2019]
Subunits in Photobacterium sp. JT-ISH-224: x * 88300, fused to maltose-binding protein, calculated from amino acid sequence [Janesch 2019]
Cloning in Photobacterium sp. JT-ISH-224: expressed in Escherichia coli DH10B cells [Janesch 2019]
Substrates and products in Photobacterium damselae JT0160: CMP-N-acetylneuraminate + beta-D-galactosyl-1,4-N-acetyl-beta-D-glucosamine -> CMP + alpha-N-acetylneuraminyl-2,6-beta-D-galactosyl-1,4-N-acetyl-beta-D-glucosamine (i.e. N-acetyllactosamine) [Yamamoto 1996]; CMP-N-acetylneuraminate + beta-D-galactosyl-1,4-N-acetyl-beta-D-glucosaminyl-R -> CMP + alpha-N-acetylneuraminyl-2,6-beta-D-galactosyl-1,4-N-acetyl-beta-D-glucosaminyl-R (sialic acid is linked to C-6 of the galactose residue) [Yamamoto 1996, Kajihara 1996]; CMP-N-acetylneuraminate + beta-D-galactosyl-1,4-N-acetyl-beta-D-glucosaminyl-R -> CMP + alpha-N-acetylneuraminyl-2,6-beta-D-galactosyl-1,4-N-acetyl-beta-D-glucosaminyl-R (strictly specific for CMP-N-acetylneuraminate, forms only alpha2,6-linkages) [Yamamoto 1996, Kajihara 1996]; CMP-N-acetylneuraminate + lactose -> CMP + 6'-sialyllactose [Yamamoto 1996, Kajihara 1996]; low activity with several methylated substrates, no activity with UDP-Gal, UDP-GalNAc and UDP-Glc as donor substrates [Yamamoto 1996]; CMP-N-acetylneuraminate + beta-D-galactosyl-1,4-N-acetyl-beta-D-glucosaminyl-R -> CMP + alpha-N-acetylneuraminyl-2,6-beta-D-galactosyl-1,4-N-acetyl-beta-D-glucosaminyl-R (acceptor substrate specificity) [Kajihara 1996]; enzyme does not recognize type I oligosaccharides [Kajihara 1996]

Enzyme: EC 2.4.3.1: beta-galactoside alpha-(2,6)-sialyltransferase.
Protein in Photobacterium sp.: JT-ISH-224 [Okino 2007]; studied in [Kajihara 2007]; pst6-224 (A8QYL1) (JT-ISH-224) [Kakuta 2008, Tsukamoto 2008]; pst6-224 (A8QYL1) [Kang 2015]
Names used in Photobacterium sp.: alpha 2,6-sialyltransferase [Okino 2007]; alpha2,6-STase [Okino 2007]; 6STase [Kajihara 2007]; alpha-(2->6)-sialyltransferase [Kajihara 2007]; alpha(2,6)-sialyltransferase [Kang 2015]; alpha(2,6)-ST [Kang 2015]
Protein in Bombyx mori: studied in [Kajiura 2015]
Names used in Bombyx mori: alpha2,6-sialyltransferase [Kajiura 2015]
Protein in Photobacterium leiognathi: JT-SHIZ-145 [Yamamoto 2007]; studied in [Mine 2010]; plst6 (A8R0T5) [Kang 2015]
Names used in Photobacterium leiognathi: beta-galactoside alpha2,6-sialyltransferase [Mine 2010]; alpha(2,6)-sialyltransferase [Kang 2015]; alpha(2,6)-ST [Kang 2015]
Protein in Capra hircus: studied in [Bartholomew 1973]
Protein in Cavia porcellus: studied in [Bosmann 1973]
Protein in Drosophila sp. (in: flies): studied in [Koles 2004]
Names used in Drosophila sp. (in: flies): SiaT [Koles 2004]
Protein in Helicobacter cetorum: studied in [Janesch 2019]
Names used in Helicobacter cetorum: alpha2,6-sialyltransferase [Janesch 2019]; alpha2,6-ST [Janesch 2019]
Protein in Cricetulus griseus: ST6Gal (F1SWB0) [Onitsuka 2012]
Names used in Cricetulus griseus: alpha2,6-sialyltransferase [Onitsuka 2012]; ST6Gal I [Onitsuka 2012]
Protein in Helicobacter acinonychis: cst (Q17WF8) [Schur 2012]
Names used in Helicobacter acinonychis: alpha2,6-sialyltransferase [Schur 2012]; HAC1268 [Schur 2012]
Protein in Rattus norvegicus Sprague-Dawley: Sprague-Dawley [Hickman 1970, Nagpurkar 1996]
Protein in Photobacterium sp. JT-ISH-224: studied in [Janesch 2019]
Names used in Photobacterium sp. JT-ISH-224: alpha2,6-sialyltransferase [Janesch 2019]; alpha2,6-ST [Janesch 2019]
Protein in Photobacterium damselae JT0160: JT0160 [Yamamoto 1996, Kajihara 1996]

References:
[Hickman 1970] Hickman, J.; Ashwell, G.; Morell, A.G.; Van den Hamer, C.J.A.; Scheinberg, I.H. Physical and chemical studies on ceruloplasmin. 8. Preparation of N-acetylneuraminic acid-1-14C-labeled ceruloplasmin (1970), J. Biol. Chem., 245, 759-766.
[Bosmann 1973] Bosmann, H.B. Synthesis of glycoproteins in brain: identification, purification and properties of a synaptosomal sialyl transferase utilizing endogenous and exogenous acceptors (1973), J. Neurochem., 20, 1037-1049.
[Bartholomew 1973] Bartholomew, B.A.; Jourdian, G.W.; Roseman, S. The sialic acids. XV. Transfer of sialic acid to glycoproteins by a sialyltransferase from colostrum (1973), J. Biol. Chem., 248, 5751-5762.
[Nagpurkar 1996] Nagpurkar, A.; Hunt, D.; Mookerjea, S. Specific stimulation of alpha 2-6 sialyltransferase activity by a novel cytosolic factor from rat colon (1996), Int. J. Biochem. Cell Biol., 28, 1337-1348.
[Yamamoto 1996] Yamamoto, T.; Nakashizuka, M.; Kodama, H.; Kajihara, Y.; Terada, I. Purification and characterization of a marine bacterial beta-galactoside alpha 2,6-sialyltransferase from Photobacterium damsela JT0160 (1996), J. Biochem., 120, 104-110.
[Kajihara 1996] Kajihara, Y.; Yamamoto, T.; Nagae, H.; Nakashizuka, M.; Sakakibara, T.; Terada, I. A novel alpha-2,6-sialyltransferase: transfer of sialic acid to fucosyl and sialyl trisaccharides (1996), J. Org. Chem., 61, 8632-8635.
[Koles 2004] Koles, K.; Irvine, K.D.; Panin, V.M. Functional characterization of Drosophila sialyltransferase (2004), J. Biol. Chem., 279, 4346-4357.
[Okino 2007] Okino, N.; Kakuta, Y.; Kajiwara, H.; Ichikawa, M.; Takakura, Y.; Ito, M.; Yamamoto, T. Purification, crystallization and preliminary crystallographic characterization of the alpha 2,6-sialyltransferase from Photobacterium sp. JT-ISH-224 (2007), Acta Crystallogr. Sect. F, F63, 662-664.
[Kajihara 2007] Kajihara, Y.; Kamitani, T.; Sato, R.; Kamei, N.; Miyazaki, T.; Okamoto, R.; Sakakibara, T.; Tsuji, T.; Yamamoto, T. Synthesis of CMP-9-modified-sialic acids as donor substrate analogues for mammalian and bacterial sialyltransferases (2007), Carbohydr. Res., 342, 1680-1688.
[Yamamoto 2007] Yamamoto, T.; Hamada, Y.; Ichikawa, M.; Kajiwara, H.; Mine, T.; Tsukamoto, H.; Takakura, Y. A beta-galactoside alpha2,6-sialyltransferase produced by a marine bacterium, Photobacterium leiognathi JT-SHIZ-145, is active at pH 8 (2007), Glycobiology, 17, 1167-1174.
[Kakuta 2008] Kakuta, Y.; Okino, N.; Kajiwara, H.; Ichikawa, M.; Takakura, Y.; Ito, M.; Yamamoto, T. Crystal structure of Vibrionaceae Photobacterium sp. JT-ISH-224 alpha2,6-sialyltransferase in a ternary complex with donor product CMP and acceptor substrate lactose: catalytic mechanism and substrate recognition (2008), Glycobiology, 18, 66-73.
[Tsukamoto 2008] Tsukamoto, H.; Takakura, Y.; Mine, T.; Yamamoto, T. Photobacterium sp. JT-ISH-224 produces two sialyltransferases, alpha-/beta-galactoside alpha2,3-sialyltransferase and beta-galactoside alpha2,6-sialyltransferase (2008), J. Biochem., 143, 187-197.
[Mine 2010] Mine, T.; Katayama, S.; Kajiwara, H.; Tsunashima, M.; Tsukamoto, H.; Takakura, Y.; Yamamoto, T. An alpha2,6-sialyltransferase cloned from Photobacterium leiognathi strain JT-SHIZ-119 shows both sialyltransferase and neuraminidase activity (2010), Glycobiology, 20, 158-165.
[Onitsuka 2012] Onitsuka, M.; Kim, W.D.; Ozaki, H.; Kawaguchi, A.; Honda, K.; Kajiura, H.; Fujiyama, K.; Asano, R.; Kumagai, I.; Ohtake, H.; Omasa, T. Enhancement of sialylation on humanized IgG-like bispecific antibody by overexpression of alpha2,6-sialyltransferase derived from Chinese hamster ovary cells (2012), Appl. Microbiol. Biotechnol., 94, 69-80.
[Schur 2012] Schur, M.J.; Lameignere, E.; Strynadka, N.C.; Wakarchuk, W.W. Characterization of alpha2,3- and alpha2,6-sialyltransferases from Helicobacter acinonychis (2012), Glycobiology, 22, 997-1006.
[Kajiura 2015] Kajiura, H.; Hamaguchi, Y.; Mizushima, H.; Misaki, R.; Fujiyama, K. Sialylation potentials of the silkworm, Bombyx mori; B. mori possesses an active alpha2,6-sialyltransferase (2015), Glycobiology, 25, 1441-1453.
[Kang 2015] Kang, J.Y.; Lim, S.J.; Kwon, O.; Lee, S.G.; Kim, H.H.; Oh, D.B. Enhanced bacterial alpha(2,6)-sialyltransferase reaction through an inhibition of its inherent sialidase activity by dephosphorylation of cytidine-5'-monophosphate (2015), PLoS ONE, 10, e0133739.
[Janesch 2019] Janesch, B.; Saxena, H.; Sim, L.; Wakarchuk, W.W. Comparison of alpha2,6-sialyltransferases for sialylation of therapeutic proteins (2019), Glycobiology, 29, 735-747 .